Organism: Pseudomonas putida (strain GB-1)

Sub-pathway: L-seryl-tRNA(Sec) from L-serine and tRNA(Sec)
Step 1 of 1: Serine--tRNA ligase, gene serS (PputGB1_3605), UniProt B0KLW8, EC 6.1.1.11
  tRNA(Ser) + L-serine + ATP = L-seryl-tRNA(Ser) + AMP + diphosphate + H(+) [RHEA:12292]
  tRNA(Sec) + L-serine + ATP = L-seryl-tRNA(Sec) + AMP + diphosphate + H(+) [RHEA:42580]
  Location: Cytoplasm
  Evidence for the pathway: by sequence model

Sub-pathway: selenocysteinyl-tRNA(Sec) from L-seryl-tRNA(Sec) (bacterial route)
Step 1 of 1: L-seryl-tRNA(Sec) selenium transferase, gene selA (PputGB1_0536), UniProt B0KKB9, EC 2.9.1.1
  L-seryl-tRNA(Sec) + selenophosphate + H(+) = L-selenocysteinyl-tRNA(Sec) + phosphate [RHEA:22728]
  Cofactors: pyridoxal 5'-phosphate
  Location: Cytoplasm
  Function: Converts seryl-tRNA(Sec) to selenocysteinyl-tRNA(Sec) required for selenoprotein biosynthesis.
  Evidence for the pathway: by sequence model

Pathway: selenocysteinyl-tRNA(Sec) biosynthesis (aminoacyl-trna biosynthesis) in Pseudomonas putida (strain GB-1).
